DNA-(apurinic or apyrimidinic site) lyase
EC 4.2.99.18
Class: Lyases > Carbon-oxygen lyases > Other carbon-oxygen lyases
Systematic name: DNA-(apurinic or apyrimidinic site) 5'-phosphomonoester-lyase
Also called: AP lyase; AP endonuclease class I; endodeoxyribonuclease (apurinic or apyrimidinic); deoxyribonuclease (apurinic or apyrimidinic); E. coli endonuclease III; phage-T4 UV endonuclease; Micrococcus luteus UV endonuclease; AP site-DNA 5'-phosphomonoester-lyase; X-ray endonuclease III

Reaction:
  The C-O-P bond 3' to the apurinic or apyrimidinic site in DNA is broken by a beta-elimination reaction, leaving a 3'-terminal unsaturated sugar and a product with a terminal 5'-phosphate

Comment:
  'Nicking' of the phosphodiester bond is due to a lyase-type reaction, not hydrolysis. This group of enzymes was previously listed as endonucleases, under EC 3.1.25.2.

Orthologs:
  endonuclease III (NTHL1, nth, K10773): human NTHL1; budding yeast NTG1, NTG2; Arabidopsis NTH2, ATNTH1, AT3G47830; E. coli nth
  endonuclease VIII-like 3 (NEIL3, K10569): human NEIL3; Arabidopsis AT5G13920
  N-glycosylase/DNA lyase (K03653)
  endonuclease VIII-like 2 (NEIL2, K10568): human NEIL2
  endonuclease VIII (nei, K05522): E. coli nei
  alkylated DNA repair protein alkB homolog 1 (ALKBH1, K10765): human ALKBH1; Arabidopsis AT1G11780
  N-glycosylase/DNA lyase (OGG1, K03660): human OGG1; budding yeast OGG1; Arabidopsis OGG1
  endonuclease VIII-like 1 (NEIL1, K10567): human NEIL1
  formamidopyrimidine-DNA glycosylase (mutM, fpg, K10563): Arabidopsis MMH-1; E. coli mutM
  DNA-(apurinic or apyrimidinic site) lyase (K01741)

History:
  EC 4.2.99.18 created 1978 as EC 3.1.25.2, transferred 1992 to EC 4.2.99.18

References:
  Bailly V et al. Bacteriophage-T4 and Micrococcus luteus UV endonucleases are not endonucleases but beta-elimination and sometimes beta delta-elimination catalysts. Biochem J 259:751-9 (1989) PMID:2471512
  Bailly V and Verly WG. Escherichia coli endonuclease III is not an endonuclease but a beta-elimination catalyst. Biochem J 242:565-72 (1987) PMID:2439070
  Bailly V and Verly WG. AP endonucleases and AP lyases. Nucleic Acids Res 17:3617-8 (1989) PMID:2471157
  Manoharan M et al. Mechanism of UV endonuclease-V cleavage of abasic sites in DNA determined by C-13 labeling. J Am Chem Soc 110:2690-2691 (1988)
